DLX5: innate immunity interactions
Curated in InnateDB. Organism: Homo sapiens.

- DLX5 interacts with CREB1 (physical association; DLX5 dna). chromatin immunoprecipitation array, lymphocyte, chronic myeloid leukemia cell line, PMID 18160048